Reactions and enzymes of one metabolic pathway
- cysteine-dependent adenosine diphosphate thiazole synthase (EC 2.4.2.60) [Saccharomyces cerevisiae S288C THI4; Arabidopsis thaliana THI1]: NAD+ + Glycine + [Protein]-L-cysteine <=> ADP-5-ethyl-4-methylthiazole-2-carboxylate + Nicotinamide + [Protein]-dehydroalanine + 3 H2O
   note: natural substrates, multi-step reaction, protein
   ids: MetaCyc RXNQT-4300
- no enzyme assigned: ADP-5-ethyl-4-methylthiazole-2-carboxylate + H2O = AMP + 4-methyl-5-(2-phosphooxyethyl)thiazole + CO2 + H+
   note: This is a hypothetical reaction based on the identification of the substrate in the binding pocket of the THI1 protein during protein crystal determination studies |CITS: [16912043]|.; natural substrates
   ids: MetaCyc RXNQT-4301
Gene names in square brackets are Swiss-Prot proteins with that EC number.

Pathway: thiazole component of thiamine diphosphate biosynthesis III (MetaCyc pathway; reactions matched in BKMS-react)